2-(9Z-octadecenoyl)-glycerol + (9Z)-octadecenoyl-CoA = 1,2-di-(9Z-octadecenoyl)-glycerol + CoA
Rhea reaction RHEA:39951

Left side:
- 2-(9Z-octadecenoyl)-glycerol [2-oleoylglycerol]: CHEBI:73990; formula C21H40O4, charge 0; SMILES CCCCCCCC/C=C\CCCCCCCC(=O)OC(CO)CO
- (9Z)-octadecenoyl-CoA [oleoyl-CoA(4−)]: CHEBI:57387; formula C39H64N7O17P3S, charge -4; SMILES CCCCCCCC/C=C\CCCCCCCC(=O)SCCNC(=O)CCNC(=O)[C@H](O)C(C)(C)COP(=O)([O-])OP(=O)([O-])OC[C@H]1O[C@@H](n2cnc3c(N)ncnc32)[C@H](O)[C@@H]1OP(=O)([O-])[O-]
Right side:
- 1,2-di-(9Z-octadecenoyl)-glycerol [1,2-dioleoylglycerol]: CHEBI:52323; formula C39H72O5, charge 0; SMILES CCCCCCCC/C=C\CCCCCCCC(=O)OCC(CO)OC(=O)CCCCCCC/C=C\CCCCCCCC
- CoA [coenzyme A(4−)]: CHEBI:57287; formula C21H32N7O16P3S, charge -4; SMILES CC(C)(COP(=O)([O-])OP(=O)([O-])OC[C@H]1O[C@@H](n2cnc3c(N)ncnc32)[C@H](O)[C@@H]1OP(=O)([O-])[O-])[C@@H](O)C(=O)NCCC(=O)NCCS
Reaction SMILES (left to right): CCCCCCCC/C=C\CCCCCCCC(=O)OC(CO)CO.CCCCCCCC/C=C\CCCCCCCC(=O)SCCNC(=O)CCNC(=O)[C@H](O)C(C)(C)COP(=O)([O-])OP(=O)([O-])OC[C@H]1O[C@@H](N2C=NC3=C2N=CN=C3N)[C@H](O)[C@@H]1OP(=O)([O-])[O-]>>CCCCCCCC/C=C\CCCCCCCC(=O)OCC(CO)OC(=O)CCCCCCC/C=C\CCCCCCCC.CC(C)(COP(=O)([O-])OP(=O)([O-])OC[C@H]1O[C@@H](N2C=NC3=C2N=CN=C3N)[C@H](O)[C@@H]1OP(=O)([O-])[O-])[C@@H](O)C(=O)NCCC(=O)NCCS
Status: approved, chemically balanced.
Gene Ontology function: GO:0003846 2-acylglycerol O-acyltransferase activity
Specific form of: a 2-acylglycerol + an acyl-CoA = a 1,2-diacylglycerol + CoA (RHEA:16741)

Enzymes curated in Swiss-Prot (10 proteins, 5 organisms):
- Homo sapiens (Human): MOGAT2, 2-acylglycerol O-acyltransferase 2 (Q3SYC2; physiological direction left-to-right; experimental; PMID:12621063); TMEM68, DGAT1/2-independent enzyme synthesizing storage lipids (Q96MH6; physiological direction left-to-right; by similarity); MOGAT1, 2-acylglycerol O-acyltransferase 1 (Q96PD6; physiological direction left-to-right; by similarity)
- Mus musculus (Mouse): Mogat2, 2-acylglycerol O-acyltransferase 2 (Q80W94; physiological direction left-to-right; experimental; PMID:12730219); Mogat1, 2-acylglycerol O-acyltransferase 1 (Q91ZV4; physiological direction left-to-right; experimental; PMID:12621063); Tmem68, DGAT1/2-independent enzyme synthesizing storage lipids (Q9D850; physiological direction left-to-right; experimental; PMID:36768334)
- Saccharomyces cerevisiae (strain ATCC 204508 / S288c) (Baker's yeast): DGA1, Diacylglycerol O-acyltransferase 1 (Q08650; physiological direction left-to-right; experimental; PMID:20554061, PMID:27620384)
- Bos taurus (Bovine): TMEM68, DGAT1/2-independent enzyme synthesizing storage lipids (Q0VCR6; physiological direction left-to-right; by similarity); MOGAT1, 2-acylglycerol O-acyltransferase 1 (Q70VZ7; physiological direction left-to-right; by similarity)
- Gallus gallus (Chicken): TMEM68, DGAT1/2-independent enzyme synthesizing storage lipids (Q5ZJD8; physiological direction left-to-right; by similarity)

Literature: PMID:36768334, PMID:12621063, PMID:12730219, PMID:20554061, PMID:12077311
